TauR regulon
Oceanospirillum sp. MED92, RegPrecise 3

Biological process: Taurine utilization
Effector: Taurine
Regulator family: GntR/MocR
Regulator locus tag: MED92_13211
Regulog: TauR - Oceanospirillales/Alteromonadales
Regulator type: Transcription factor
Size: 3 genes in 1 operons
Method: comparative genomics reconstruction; positions are relative to the first gene's start codon

Regulated operons:
Operon tauA-tauB-tauC
  Site: CTGGACCAAT-(12)-CTGGCTCTAT at -94 (score 9.5)
  tauA (MED92_13206): Taurine-binding periplasmic protein TauA
  tauB (MED92_13201): Taurine transport ATP-binding protein TauB
  tauC (MED92_13196): Taurine transport system permease protein TauC
